Relations of Homo sapiens FAM215B in Comparative Toxicogenomics Database, through Pathway Commons

FAM215B is affected by copper(II) sulfate [PMID 19549813].